EC 2.3.1.247: 3-keto-5-aminohexanoate cleavage enzyme (BRENDA)
Reaction: (5S)-5-amino-3-oxohexanoate + acetyl-CoA = L-3-aminobutanoyl-CoA + acetoacetate
Class: Transferases > Acyltransferases > Transferring groups other than aminoacyl groups
Synonyms: 3-keto,5-aminohexanoate cleavage enzyme, FN1868, kce
BRENDA pathways: lysine metabolism
MetaCyc pathways: L-lysine fermentation to acetate and butanoate

Barker, H.A.; Kahn, J.M.; Hedrick, L. Pathway of lysine degradation in Fusobacterium nucleatum (1982), J. Bacteriol., 152, 201-207.
Organisms: Fusobacterium nucleatum subsp. nucleatum, Fusobacterium nucleatum subsp. nucleatum ATCC 25586 / JCM14847
Protein: kce (Q8RHX2) [Fusobacterium nucleatum subsp. nucleatum, Fusobacterium nucleatum subsp. nucleatum ATCC 25586 / JCM14847]
Natural substrates and products: (5S)-5-amino-3-oxohexanoate + acetyl-CoA <=> L-3-aminobutanoyl-CoA + acetoacetate [Fusobacterium nucleatum subsp. nucleatum, Fusobacterium nucleatum subsp. nucleatum ATCC 25586 / JCM14847]
Substrates and products: (5S)-5-amino-3-oxohexanoate + acetyl-CoA <=> L-3-aminobutanoyl-CoA + acetoacetate (product: DL-3-aminobutanoyl-CoA and acetoacetate are used in the reverse reaction assay) [Fusobacterium nucleatum subsp. nucleatum, Fusobacterium nucleatum subsp. nucleatum ATCC 25586 / JCM14847]; beta-alanyl-CoA + acetoacetate <=> ? [Fusobacterium nucleatum subsp. nucleatum, Fusobacterium nucleatum subsp. nucleatum ATCC 25586 / JCM14847]; DL-3-aminobutanoyl-CoA + 2-methylacetoacetate <=> (5S)-5-amino-2-methyl-3-oxohexanoate + acetyl-CoA [Fusobacterium nucleatum subsp. nucleatum, Fusobacterium nucleatum subsp. nucleatum ATCC 25586 / JCM14847]
Metals and ions: Co2+ (strong activation) [Fusobacterium nucleatum subsp. nucleatum]; Mn2+ (moderate activation) [Fusobacterium nucleatum subsp. nucleatum]; no activation by Mg2+ [Fusobacterium nucleatum subsp. nucleatum]
Activators (+): 2-mercaptoethanol [Fusobacterium nucleatum subsp. nucleatum]; EDTA (activates at low concentrations in the presence of a higher concentration of CoCl2, inhibits at 0.1-1.0 mM by 30%) [Fusobacterium nucleatum subsp. nucleatum]
Inhibitors (-): EDTA (activates at low concentrations in the presence of a higher concentration of CoCl2, inhibits at 0.1-1.0 mM by 30%) [Fusobacterium nucleatum subsp. nucleatum]; no inhibition by DTNB [Fusobacterium nucleatum subsp. nucleatum]; potassium phosphate (4, 15, 30, 65, and 85% inhibition at 0.2, 0.4, 1.0, 10, and 100 mM, respectively) [Fusobacterium nucleatum subsp. nucleatum]
Specific activity: 0.18 µmol/min/mg (curde enzyme extract, pH 7.0, 25°C) [Fusobacterium nucleatum subsp. nucleatum]; 15.7 µmol/min/mg (purified enzyme, pH 7.0, 25°C) [Fusobacterium nucleatum subsp. nucleatum]
Function: metabolism (the enzyme is involved in the the 3-keto-5-aminohexanoate pathway of lysine degradation, tracer experiments on acetate and butyrate formation from lysine and acetate, overview) [Fusobacterium nucleatum subsp. nucleatum]
pH optimum: 6.5-7 (forward reaction) [Fusobacterium nucleatum subsp. nucleatum]
pH range: 5.2-8.1 (50% of maximal activity at pH 5.2 and pH 8.1) [Fusobacterium nucleatum subsp. nucleatum]
Purification: native enzyme 143fold by anion exchange chromatography [Fusobacterium nucleatum subsp. nucleatum]
Names used: 3-keto,5-aminohexanoate cleavage enzyme [Fusobacterium nucleatum subsp. nucleatum]

Barker, H.A.; Kahn, J.M.; Chew, S. Enzymes involved in 3,5-diaminohexanoate degradation by Brevibacterium sp. (1980), J. Bacteriol., 143, 1165-1170.
Organisms: Brevibacterium sp., Brevibacterium sp. L5
Natural substrates and products: (5S)-5-amino-3-oxohexanoate + acetyl-CoA <=> L-3-aminobutanoyl-CoA + acetoacetate [Brevibacterium sp., Brevibacterium sp. L5]
Substrates and products: (5S)-5-amino-3-oxohexanoate + acetyl-CoA <=> L-3-aminobutanoyl-CoA + acetoacetate (preferred substrate, the substrate is cleaved between C-2 and C-3 to form C-2 and C-4 moieties; product: DL-3-aminobutyryl-CoA and acetoacetate are used in the reverse reaction assay) [Brevibacterium sp., Brevibacterium sp. L5]
Metals and ions: no effect on enzyme activity by Co2+ and Mg2+ at 0.1 mM [Brevibacterium sp.]
Inhibitors (-): no effect on enzyme activity by 0.5 mM DTNB [Brevibacterium sp.]; phosphate (weak inhibition) [Brevibacterium sp.]
Specific activity: 0.105 µmol/min/mg (crude enzyme extract, pH 7.0, 25°C) [Brevibacterium sp.]; 12.5 µmol/min/mg (purified enzyme, pH 7.0, 25°C) [Brevibacterium sp.]
Function: metabolism (C-1 and C-2 of 3-oxo-5-aminohexanoate are converted mainly to acetoacetate and acetate, whereas C-3 to C-6 are converted mainly to 3-hydroxybutyrate or its coenzyme A thiolester. 3-Aminobutyryl-CoA is then deaminated to form crotonyl-CoA. The enzymes observed in extracts of Brevibacterium sp. can account for the conversion of 3,5-diaminohexanoate to acetyl-CoA, overview) [Brevibacterium sp.]
Source tissue: culture condition:DL-erythro-3,5-diaminohexanoate-grown cell [Brevibacterium sp.]
Molecular weight: 123000 Da (native enzyme, gel filtration) [Brevibacterium sp.]
pH optimum: 7 (forward reaction assay at) [Brevibacterium sp.]; 8 (reverse reaction) [Brevibacterium sp.]
Temperature optimum: 25 °C (assay at) [Brevibacterium sp.]
Purification: native soluble enzyme 78fold by ammonium sulfate fractionation and anion exchange chromatography, followed by ultrafiltration and adsorption chromatography [Brevibacterium sp.]

Kreimeyer, A.; Perret, A.; Lechaplais, C.; Vallenet, D.; Medigue, C.; Salanoubat, M.; Weissenbach, J. Identification of the last unknown genes in the fermentation pathway of lysine (2007), J. Biol. Chem., 282, 7191-7197.
Organisms: Fusobacterium nucleatum subsp. nucleatum, Fusobacterium nucleatum subsp. nucleatum ATCC 25586 / JCM14847
Protein: kce (Q8RHX2) (gene kce or FN1868) [Fusobacterium nucleatum subsp. nucleatum, Fusobacterium nucleatum subsp. nucleatum ATCC 25586 / JCM14847]
Natural substrates and products: (5S)-5-amino-3-oxohexanoate + acetyl-CoA <=> L-3-aminobutanoyl-CoA + acetoacetate [Fusobacterium nucleatum subsp. nucleatum, Fusobacterium nucleatum subsp. nucleatum ATCC 25586 / JCM14847]
Function: evolution (gene cluster organization in putative lysine-fermenting bacteria, overview) [Fusobacterium nucleatum subsp. nucleatum]; metabolism (the enzyme is involved in the fermentation pathway of lysine) [Fusobacterium nucleatum subsp. nucleatum]
Subunits: homotetramer (4 * 30000, SDS-PAGE, 4 * 31044, sequence calculation) [Fusobacterium nucleatum subsp. nucleatum]
Molecular weight: 30000 Da (4 * 30000, SDS-PAGE, 4 * 31044, sequence calculation) [Fusobacterium nucleatum subsp. nucleatum]; 31044 Da (4 * 30000, SDS-PAGE, 4 * 31044, sequence calculation) [Fusobacterium nucleatum subsp. nucleatum]; 120000 Da (about, gel filtration) [Fusobacterium nucleatum subsp. nucleatum]
Cloning: gene kce, DNA and amino acid sequence determination and analysis, genetic structure and comparison, recombinant expression of His-tagged enzyme in Escherichia coli strain BL21 DE3 [Fusobacterium nucleatum subsp. nucleatum]
Purification: recombinant His-tagged enzyme from Escherichia coli strain BL21(DE3) by nickel affinity chromatography, desalting gel filtration, anion exchange chromatography, and gel filtration [Fusobacterium nucleatum subsp. nucleatum]
Names used: FN1868 [Fusobacterium nucleatum subsp. nucleatum]; kce [Fusobacterium nucleatum subsp. nucleatum]

Bellinzoni, M.; Bastard, K.; Perret, A.; Zaparucha, A.; Perchat, N.; Vergne, C.; Wagner, T.; de Melo-Minardi, R.C.; Artiguenave, F.; Cohen, G.N.; Weissenbach, J.; Salanoubat, M.; Alzari, P.M. 3-Keto-5-aminohexanoate cleavage enzyme: a common fold for an uncommon Claisen-type condensation (2011), J. Biol. Chem., 286, 27399-27405.
Organisms: Candidatus Cloacimonas acidaminovorans
Protein: kce (B0VHH0)
Reaction and mechanism: (5S)-5-amino-3-oxohexanoate + acetyl-CoA = L-3-aminobutanoyl-CoA + acetoacetate (the enzyme shows a catalytic reaction mechanism that proceeds through deprotonation of the 3-keto-5-aminohexanoate substrate, nucleophilic addition onto an incoming acetyl-CoA, intramolecular transfer of the CoA moiety, and final retro-Claisen reaction leading to acetoacetate and 3-aminobutyryl-CoA, structure-function analysis, docking study and molecular modeling, detailed overview. Absence of detection of any covalent acyl-enzyme intermediate)
Natural substrates and products: (5S)-5-amino-3-oxohexanoate + acetyl-CoA <=> L-3-aminobutanoyl-CoA + acetoacetate
Metals and ions: Zn2+ (dependent on, one metal ion per subunit and active site, coordinated by His46, His48, and Glu230 in the active site. The metal ion is situated at the bottom of a crevice accessible from two opposite openings, one of which is delimited by the mobile beta3-alpha3 loop)
KM: steady-state kinetic analysis of wild-type and mutant enzymes, overview; 0.012 mM for acetyl-CoA (wild-type enzyme, pH and temperature not specified in the publication); 0.012 mM for acetyl-CoA (mutant E143Q, pH and temperature not specified in the publication); 0.024 mM for acetyl-CoA (mutant E143G, pH and temperature not specified in the publication); 0.046 mM for acetyl-CoA (mutant S82G, pH and temperature not specified in the publication); 0.208 mM for (5S)-5-amino-3-oxohexanoate (wild-type enzyme, pH and temperature not specified in the publication); 0.442 mM for (5S)-5-amino-3-oxohexanoate (mutant E143Q, pH and temperature not specified in the publication); 0.921 mM for (5S)-5-amino-3-oxohexanoate (mutant E143G, pH and temperature not specified in the publication); 1.181 mM for (5S)-5-amino-3-oxohexanoate (mutant S82G, pH and temperature not specified in the publication)
kcat: 0.13 s-1 for acetyl-CoA (mutant S82G, pH and temperature not specified in the publication); 0.13 s-1 for (5S)-5-amino-3-oxohexanoate (mutant S82G, pH and temperature not specified in the publication); 0.32 s-1 for acetyl-CoA (mutant E143Q, pH and temperature not specified in the publication); 0.32 s-1 for (5S)-5-amino-3-oxohexanoate (mutant E143Q, pH and temperature not specified in the publication); 0.37 s-1 for acetyl-CoA (mutant E143G, pH and temperature not specified in the publication); 0.37 s-1 for (5S)-5-amino-3-oxohexanoate (mutant E143G, pH and temperature not specified in the publication); 2.69 s-1 for acetyl-CoA (wild-type enzyme, pH and temperature not specified in the publication); 2.69 s-1 for (5S)-5-amino-3-oxohexanoate (wild-type enzyme, pH and temperature not specified in the publication)
kcat/KM: 0.1 mM-1 s-1 for (5S)-5-amino-3-oxohexanoate (mutant S82G, pH and temperature not specified in the publication); 0.4 mM-1 s-1 for (5S)-5-amino-3-oxohexanoate (mutant E143G, pH and temperature not specified in the publication); 0.7 mM-1 s-1 for (5S)-5-amino-3-oxohexanoate (mutant E143Q, pH and temperature not specified in the publication); 2.8 mM-1 s-1 for acetyl-CoA (mutant S82G, pH and temperature not specified in the publication); 12.9 mM-1 s-1 for (5S)-5-amino-3-oxohexanoate (wild-type enzyme, pH and temperature not specified in the publication); 15.4 mM-1 s-1 for acetyl-CoA (mutant E143G, pH and temperature not specified in the publication); 26.7 mM-1 s-1 for acetyl-CoA (mutant E143Q, pH and temperature not specified in the publication); 224.2 mM-1 s-1 for acetyl-CoA (wild-type enzyme, pH and temperature not specified in the publication)
Function: evolution (the enzyme is a representative of a large family of prokaryotic hypothetical proteins, annotated as the domain of unknown function DUF849, it shows the ubiquitous triose phosphate isomerase (TIM) barrel fold and a Zn2+ cation reminiscent of metal-dependent class II aldolases); metabolism (the enzyme is involved in the anaerobic fermentation of lysine); enzyme structure determination and analysis, the active site is situated in each monomer at the C-terminal face of the central beta-barrel with a metal ion coordinated by His46, His48, and Glu230, overview
Variants: D231G (site-directed mutagenesis, inactive mutant); E143G (site-directed mutagenesis); E143Q (site-directed mutagenesis); R226G (site-directed mutagenesis, inactive mutant); S82G (site-directed mutagenesis)
Subunits: homotetramer (each subunit of 276 residues shows the canonical (beta/alpha)8 TIM barrel fold, with a short additional C-terminal alpha-helix (alpa9) protruding at the N-terminal face of the barrel and three beta-turn extensions coming out from the barrel core, inserted in between beta2 and alpha2 (residues 49-58), beta4 and alpha4 (residues 112-119), and beta8 and alpha8 (residues 234-240))
Crystal structure: native state enzyme, as well as enzyme complexed with substrate (5S)-5-amino-3-oxohexanoate or product acetoacetate, X-ray diffraction structure determination and analysis at 1.28-1.84 A resolution, molecular replacement
Names used: kce